MNXR132543: reaction in the MetaNetX namespace

Reaction: 2 succinate + O2 = 2 fumarate + 2 H2O
Mass and charge balanced.

The same reaction in each source database:
- SABIO-RK 14014: O2 + 2 Succinate = 2 H2O + 2 Fumarate
